Curated chemical-gene interactions, Comparative Toxicogenomics Database
Organism: Danio rerio

Interactions in context:
- the compound inhibits the reaction [Norfloxacin results in increased activity of CASP3 protein] (PMID 30769002)
- the compound inhibits the reaction [Norfloxacin results in increased expression of ENO2 mRNA] (PMID 30769002)
- the compound inhibits the reaction [Norfloxacin results in decreased expression of GFAP mRNA] (PMID 30769002)
- the compound inhibits the reaction [Norfloxacin results in increased expression of SOX2 mRNA] (PMID 30769002)

Effects on cell and tissue processes:
- the compound inhibits the reaction [Norfloxacin results in increased apoptotic process], in Embryo, Nonmammalian, Brain (PMID 30769002)
- the compound inhibits the reaction [O,O-diethyl O-3,5,6-trichloro-2-pyridyl phosphate results in increased head development], in Head (PMID 27655295)

Compound: Dizocilpine Maleate (MeSH D016291)
